Olfr1179 (MGI:MGI:3031013)
Organism: Mus musculus
Type: Gene Ontology causal activity model

Annotated activities:
- Or4p18 acts causally upstream of or within G protein-coupled receptor signaling pathway [PMID 14611657]
- Or4p18 acts causally upstream of or within sensory perception of smell [PMID 14611657]
- Or4p18 has olfactory receptor activity [PMID 14611657]
Other statements:
- Or4p18 (located in membrane) [PMID 14611657]